Rioprostil (USAN/INN)
KEGG drug D05732

Properties
Formula: C21H38O4
Exact mass: 354.277
Mol weight: 354.524

Efficacy
Antisecretory (gastric acid), Prostaglandin E2 receptor agonist

Targets
PTGER2

Pathways of the targets
Neuroactive ligand-receptor interaction (hsa04080)

Class
Cardiovascular agent
DG01611  Prostaglandin E1 derivative
Other
DG01961  Prostaglandin derivative
DG01611  Prostaglandin E1 derivative
DG02573  Prostanoid derivative
DG01961  Prostaglandin derivative
DG01611  Prostaglandin E1 derivative

Classification
Target-based classification of drugs > G Protein-coupled receptors > Rhodopsin family > Prostaglandin > PTGER2

Comment
Prostaglandin derivative

Cross-references
CAS: 77287-05-9
PubChem: 47207393
ChEMBL: CHEMBL3301679
LigandBox: D05732
NIKKAJI: J138.368J
